CDS5, cytidinediphosphate diacylglycerol synthase 5 (Arabidopsis thaliana)

Lipid-related gene in the LIPID MAPS Proteome Database (LMP010775). Gene ID 825233. UniProt Q9M001.

Synonyms: cytidinediphosphate diacylglycerol synthase 5
Catalytic Activity: CTP + phosphatidate = diphosphate + CDP- diacylglycerol.
Pathway: Phospholipid metabolism; CDP-diacylglycerol biosynthesis; CDP-diacylglycerol from sn-glycerol 3-phosphate: step 3/3.
Similarity: Belongs to the CDS family.
GO function: phosphatidate cytidylyltransferase activity (IMP)
GO process: CDP-diacylglycerol biosynthetic process (IEA)
GO component: chloroplast (IDA); chloroplast envelope (IDA); integral component of membrane (IEA); plastid (IDA)
Domains: Phosphatidate cytidylyltransferase